cembratrienediol biosynthesis

Organisms with evidence: Nicotiana sylvestris, Nicotiana tabacum
Source: MetaCyc

Identifier: PWY18C3-7
Pathway class: Diterpenoid Biosynthesis
Part of: superpathway of glandular trichomes produced diterpenoids (tobacco)
Linked pathways: geranylgeranyl diphosphate -> geranylgeranyl diphosphate biosynthesis
Expected taxonomic range: Solanaceae
Expected taxonomic range: Solanaceae

Reactions in order:
1. geranylgeranyl diphosphate + H2O => α-cembratriene-ol + diphosphate (EC 4.2.3.-; RXN18C3-20)
   enzyme: α-cembratriene-ol synthase [Nicotiana sylvestris], encoded by CBTS-2a (D9J0D3), CBTS-3 (D9J0D5), CBTS-2b (D9J0D4)
   enzyme: α-cembratriene-ol synthase [Nicotiana tabacum], encoded by CYC-1 (Q941H1)
2. α-cembratriene-ol + oxygen + NAD(P)H + H+ => α-cembratriene-4,6-diol + H2O + NAD(P)+ (EC 1.14.13.-; RXN18C3-22)
   enzyme: α-cembratriene-ol 6-hydroxylase [Nicotiana tabacum], encoded by CYP71D16 (Q9SWE3)
3. geranylgeranyl diphosphate + H2O => β-cembratriene-ol + diphosphate (EC 4.2.3.-; RXN18C3-21)
   enzyme: β-cembratriene-ol synthase [Nicotiana sylvestris], encoded by CBTS-3 (D9J0D5), CBTS-2a (D9J0D3), CBTS-2b (D9J0D4)
   enzyme: β-cembratriene-ol synthase [Nicotiana tabacum], encoded by CYC-1 (Q941H1)
4. β-cembratriene-ol + oxygen + NAD(P)H + H+ => β-cembratriene-4,6-diol + H2O + NAD(P)+ (EC 1.14.13.-; RXN18C3-23)
   enzyme: β- cembratriene-ol 6-hydroxylase [Nicotiana tabacum], encoded by CYP71D16 (Q9SWE3)

Genes (5): CBTS-2a, CBTS-3, CYC-1, CBTS-2b, CYP71D16
